ravA-viaA
Escherichia coli K-12 MG1655, RegulonDB 14.5

Location: 3928152-3931093, reverse strand
Promoter sequences: the transcription start is the capital letter

Genes in order:
1. ravA (b3746): regulatory ATPase RavA
2. viaA (b3745): protein ViaA

Transcription units:
- ravA, viaA, from promoter ravAp (sigma38), start -35 from ravA, sequence aaataccccccctttgagactattttagccaccagcaagaaacgtctatactcgcaatttAcgcagaacttttgacgaaag; activated by FNR. Weak evidence, PMID 16301313, 27979649.
